Enzyme: Transferred to 2.4.99.28
EC 2.4.1.129
Class: Transferases > Glycosyltransferases > Hexosyltransferases

Comment
* Transferred entry: peptidoglycan glycosyltransferase. Now EC 2.4.99.28, peptidoglycan glycosyltransferase

History
* EC 2.4.1.129 created 1984, modified 2002, deleted 2023
